# Diclomezine
KEGG compound C18458

## Properties
* Formula: C11H8Cl2N2O
* Exact mass: 254.0014
* Mol weight: 255.1

## Classification
* Pesticides > Pesticides > Fungicides > Others

## Cross-references
* CAS: 62865-36-5
* PubChem: 124489132
* ChEBI: 81759
